Pathway figure: Model depicting interactions of putative nutrient and energy signaling components
Paper: Convergent energy and stress signaling. Elena Baena-González, et al. Trends Plant Sci. ;13(9):474-482. PMC3075853, Figure 3

Caption: A model depicting interactions of putative nutrient and energy signaling components. The blue components are part of a network that, upon sensing nutrient and/or energy deficiency, restricts growth and promotes nutrient remobilization, survival and tolerance to stress. The pink components form a hypothetical antagonistic network that couples nutrient and/or energy availability with growth. In response to energy deprivation, SnRK1 orchestrates an energy-saving program through direct enzyme regulation and through extensive transcriptional reprogramming that involves at least the S-group bZIP (basic leucine zipper) transcription factors (TFs) []. SnRK1 response is blocked by sugars, partly through the product of hexokinase (HXK) activity, glucose-6-phosphate (G6P) []. In addition to its catalytic role, HXK1 has a distinct signaling function in the nucleus, where it regulates the expression of photosynthetic genes, among others [,]. HXK might act in a cooperative manner with the TOR (target of rapamycin) PK (protein kinase) in the growth-promoting network. As in mammals [], nutritional information might be conveyed to plant TOR through the PI3K/VPS34 protein []. In nutrient-rich conditions, mTOR (mammalian TOR) promotes growth partly through regulation of the translational machinery [] and blocks the translation-inhibitory pathway mediated by the amino-acid-deficiency-sensing GCN2 PK. Similar functions seem to apply to the plant TOR [,] and to some extent to GCN2 [,]. Plants could have evolved unique modes of interplay between the SnRK1 and TOR pathways. A scenario is proposed where various growth-promoting and growth-limiting pathways interact to regulate metabolism, stress tolerance and development in response to the environment and nutrient availability. Solid lines denote proven connections in plants, whereas broken lines represent connections described for other organisms that might or might not exist in plants.
